RHEA:32691: (E)-beta-ocimene synthase

Enzyme classification: EC 4.2.3.106, (E)-beta-ocimene synthase
Equation: (2E)-geranyl diphosphate = (E)-beta-ocimene + diphosphate
Participants:
- (2E)-geranyl diphosphate [geranyl diphosphate(3−)]: CHEBI:58057; formula C10H17O7P2, charge -3; SMILES CC(C)=CCC/C(C)=C/COP(=O)([O-])OP(=O)([O-])[O-]
- (E)-beta-ocimene [(E)-β-ocimene]: CHEBI:64280; formula C10H16, charge 0; SMILES C=C/C(C)=C/CC=C(C)C
- diphosphate [diphosphate(3−)]: CHEBI:33019; formula HO7P2, charge -3; SMILES O=P([O-])([O-])OP(=O)([O-])O
Reaction SMILES (left to right): CC(C)=CCC/C(C)=C/COP(=O)([O-])OP(=O)([O-])[O-]>>C=C/C(C)=C/CC=C(C)C.O=P([O-])([O-])OP(=O)([O-])O
Status: approved, chemically balanced.
Gene Ontology function: GO:0034768 (E)-beta-ocimene synthase activity
Cross-references: MetaCyc RXN-5109; KEGG R09962

Enzymes curated in Swiss-Prot (22 proteins, 17 organisms):
- Antirrhinum majus (Garden snapdragon): 0e23, Tricyclene synthase 0e23, chloroplastic (Q84NC8; experimental; PMID:12724546)
- Arabidopsis thaliana (Mouse-ear cress): TPS03, Terpenoid synthase 3, chloroplastic (A4FVP2; physiological direction left-to-right; experimental; PMID:12624761, PMID:20463089); TPS10, Tricyclene synthase, chloroplastic (Q9ZUH4; physiological direction left-to-right; experimental; PMID:10700382)
- Cannabis sativa (Hemp) (Marijuana): TPS6FN, (E)-beta-ocimene synthase TPS6FN (A0A1V0QSH1; physiological direction left-to-right; experimental; PMID:28355238)
- Coffea arabica (Arabian coffee): TPS2, Linalool synthase TPS2, chloroplastic (R4YXW8; physiological direction left-to-right; experimental; PMID:23398891); TPS3, Linalool synthase TPS3, chloroplastic (R4YZC3; physiological direction left-to-right; experimental; PMID:23398891)
- Dictyostelium discoideum (Social amoeba): TPS1, Terpene synthase 1 (Q55E23; physiological direction left-to-right; experimental; PMID:27790999); TPS3, Terpene synthase 3 (Q86II4; physiological direction left-to-right; experimental; PMID:27790999)
- Litsea cubeba (Aromatic litsea) (Laurus cubeba): TPS1, Trans-ocimene synthase, chloroplastic (G0Y7D1; physiological direction left-to-right; experimental)
- Lotus japonicus (Lotus corniculatus var. japonicus): EBOS, Tricyclene synthase EBOS, chloroplastic (Q672F7; experimental; PMID:15310830)
- Matricaria chamomilla var. recutita (German chamomile) (Chamomilla recutita): (E)-beta-ocimene synthase, chloroplastic (I6RE61; experimental; PMID:22682202)
- Medicago truncatula (Barrel medic) (Medicago tribuloides): TPS4, Tricyclene synthase TPS4, chloroplastic (Q5UB07; experimental; PMID:19249223)
- Melampsora larici-populina (strain 98AG31 / pathotype 3-4-7) (Poplar leaf rust fungus): ILTPS1, IDS-like terpene synthase 1 (A0A858E4Y8; physiological direction left-to-right; experimental; PMID:32913319)
- Melampsora lini (Rust fungus) (Xyloma lini): ILTPS2, IDS-like terpene synthase 2 (A0A858EAD5; physiological direction left-to-right; experimental; PMID:32913319)
- Nicotiana suaveolens (Australian tobacco): CIN, 1,8-cineol synthase, chloroplastic (A5Y5L5; physiological direction left-to-right; experimental; PMID:17611797)
- Origanum vulgare (Wild marjoram): TPS7, (E)-beta-ocimene synthase, chloroplastic (E2E2N3; physiological direction left-to-right; experimental; PMID:20419468)
- Picea engelmannii x Picea glauca (Hybrid white spruce): TPS-Far/Oci, (E,E)-alpha-farnesene synthase (F2XF99; experimental; PMID:21385377)
- Psilocybe cubensis (Psychedelic mushroom) (Stropharia cubensis): cubC, Sesquiterpene synthase cubC (A0A8H7XP09; physiological direction left-to-right; experimental; PMID:40318115)
- Solanum habrochaites (Wild tomato) (Lycopersicon hirsutum): TPS12, Sesquiterpene synthase 12 (G8H5M8; physiological direction left-to-right; experimental; PMID:21818683); TPS17, Terpene synthase 17 (G8H5N0; physiological direction left-to-right; experimental; PMID:21818683)
- Solanum lycopersicum (Tomato) (Lycopersicon esculentum): TPS12, Sesquiterpene synthase 12 (D5KXD2; physiological direction left-to-right; experimental; PMID:21818683); TPS17, Terpene synthase 17 (G5CV52; physiological direction left-to-right; experimental; PMID:21818683)

Literature: PMID:22682202, PMID:15299125, PMID:19249223, PMID:15310830, PMID:21385377, PMID:12624761, PMID:20419468, PMID:26936952, PMID:12724546, PMID:38470919
